PLEKHA8
Organism: Homo sapiens

Complexes listed under this subunit:
- PLEKHA8 x2 [PDB, hu.MAP2; PDB:5kdi]